hydroxyacetone (Homo sapiens): relations recorded in Recon X
The pairs below are inferred automatically from reactions and complexes. Any citations are for those, not for the pair itself.

hydroxyacetone is produced from acetone [PMID 1537826, 8853285, 16037240]; methylglyoxal [PMID 1537826, 9823300, 12071861].
hydroxyacetone is used to produce (S)-propane-1,2-diol [PMID 1537826, 9823300, 12071861]; methylglyoxal [PMID 1537826, 8853285, 16037240].